Data on one enzyme class from the literature (BRENDA)
Reaction: ent-cassa-12,15-dien-2-one + [reduced NADPH-hemoprotein reductase] + O2 = ent-3beta-hydroxycassa-12,15-dien-2-one + [oxidized NADPH-hemoprotein reductase] + H2O
Substrates and products in Oryza sativa Japonica Group: ent-cassa-12,15-dien-2-one + [reduced NADPH-hemoprotein reductase] + O2 -> ent-3beta-hydroxycassa-12,15-dien-2-one + [oxidized NADPH-hemoprotein reductase] + H2O [Kitaoka 2015]; ent-cassa-12,15-dien-2beta-ol + [reduced NADPH-hemoprotein reductase] + O2 -> ent-cassa-12,15-dien-2-one + [oxidized NADPH-hemoprotein reductase] + 2 H2O [Kitaoka 2015]; ent-cassa-12,15-dien-2beta-ol + [reduced NADPH-hemoprotein reductase] + O2 -> ent-cassa-12,15-diene-2beta,3beta-diol + [oxidized NADPH-hemoprotein reductase] + H2O [Kitaoka 2015]; ent-cassa-12,15-diene + 3 [reduced NADPH-hemoprotein reductase] + 3 O2 -> ent-3beta-hydroxycassa-12,15-dien-2-one + 3 [oxidized NADPH-hemoprotein reductase] + 4 H2O [Kitaoka 2015, Wu 2011]; ent-cassa-12,15-diene + [reduced NADPH-hemoprotein reductase] + O2 -> ent-cassa-12,15-dien-2beta-ol + [oxidized NADPH-hemoprotein reductase] + H2O [Kitaoka 2015]; ent-cassa-12,15-diene-2beta,3beta-diol + [reduced NADPH-hemoprotein reductase] + O2 -> ent-3beta-hydroxycassa-12,15-dien-2-one + [oxidized NADPH-hemoprotein reductase] + 2 H2O [Kitaoka 2015]; enzyme catalyzes the production of 3alpha-hydroxy-ent-cassadien-2-one via 2alpha-hydroxy-ent-cassadiene and ent-cassadien-2-one [Kitaoka 2015]
KM in Oryza sativa Japonica Group: 0.2 mM for ent-cassa-12,15-diene (pH not specified in the publication, temperature not specified in the publication) [Wu 2011]
kcat in Oryza sativa Japonica Group: 0.11 s-1 for ent-cassa-12,15-diene (pH not specified in the publication, temperature not specified in the publication) [Wu 2011]
Function in Oryza sativa Japonica Group: physiological function (a Cyp71Z7 T-DNA mutant accumulates potential phytoalexin intermediates such as 1-deoxyphytocassane C and 2-deoxyphytocassane A. In planta, Cyp71Z7 is responsible for C2-hydroxylation of phytocassanes) [Ye 2018]
Cloning in Oryza sativa Japonica Group: expression in Escherichia coli [Wu 2011]

Enzyme: EC 1.14.14.69: ent-cassadiene hydroxylase.
Class: Oxidoreductases > Acting on paired donors, with incorporation or reduction of molecular oxygen > With reduced flavin or flavoprotein as one donor, and incorporation of one atom of oxygen into the other donor
Synonyms: CYP71Z7
Protein in Oryza sativa Japonica Group: CYP71Z7 (Q6YV88) [Kitaoka 2015, Ye 2018, Wu 2011]
Names used in Oryza sativa Japonica Group: CYP71Z7 [Ye 2018]; ent-cassadiene C2-hydroxylase [Ye 2018]

References:
[Kitaoka 2015] Kitaoka, N.; Wu, Y.; Xu, M.; Peters, R.J. Optimization of recombinant expression enables discovery of novel cytochrome P450 activity in rice diterpenoid biosynthesis (2015), Appl. Microbiol. Biotechnol., 99, 7549-7558 .
[Ye 2018] Ye, Z.; Yamazaki, K.; Minoda, H.; Miyamoto, K.; Miyazaki, S.; Kawaide, H.; Yajima, A.; Nojiri, H.; Yamane, H.; Okada, K. In planta functions of cytochrome P450 monooxygenase genes in the phytocassane biosynthetic gene cluster on rice chromosome 2 (2018), Biosci. Biotechnol. Biochem., 69, 1021-1030 .
[Wu 2011] Wu, Y.; Hillwig, M.L.; Wang, Q.; Peters, R.J. Parsing a multifunctional biosynthetic gene cluster from rice Biochemical characterization of CYP71Z6 & 7 (2011), FEBS Lett., 585, 3446-3451 .